Equation: 4-pyridoxolactone + H2O = 4-pyridoxate + H(+)
Left side:
- 4-pyridoxolactone: CHEBI:16871; formula C8H7NO3, charge 0; SMILES Cc1ncc2c(c1O)C(=O)OC2
- H2O [water]: CHEBI:15377; formula H2O, charge 0; SMILES O
Right side:
- 4-pyridoxate: CHEBI:30959; formula C8H8NO4, charge -1; SMILES Cc1ncc(CO)c(C(=O)[O-])c1O
- H(+) [hydron]: CHEBI:15378; formula H, charge 1; SMILES [H+]
Reaction SMILES (left to right): CC1=NC=C2COC(=O)C2=C1O.[H]O[H]>>CC1=NC=C(CO)C(C(=O)[O-])=C1O.[H+]
Status: approved, chemically balanced.

Enzymes curated in Swiss-Prot (1 proteins, 1 organisms):
- Mesorhizobium japonicum (strain LMG 29417 / CECT 9101 / MAFF 303099) (Mesorhizobium loti (strain MAFF 303099)): mlr6805 (Q988B9; experimental; PMID:16226926, PMID:24699732)

Literature: PMID:24699732, PMID:16226926

Enzyme classification: EC 3.1.1.27, 4-pyridoxolactonase
Gene Ontology function: GO:0047585 4-pyridoxolactonase activity
Cross-references: MetaCyc 4-PYRIDOXOLACTONASE-RXN; KEGG R02992
Rhea entry RHEA:14301.
